# Phosphoinositide-3-kinase, class 2, beta polypeptide (gene PIK3C2B, UniProt A2RUF7, HMDBP09440, locus 1q32); also called SubName: Phosphoinositide-3-kinase, class 2, beta polypeptide, isoform CRA_b

Organism: Homo sapiens
Type: enzyme
General function: Involved in binding
Domains: C2 (PF00168), PX (PF00787), PI3_PI4_kinase (PF00454), PI3K_C2 (PF00792), PI3K_rbd (PF00794), PI3Ka (PF00613)

## Associated metabolites
Adenosine triphosphate; ADP

## Gene Ontology
Component: macromolecular complex; protein complex; phosphoinositide 3-kinase complex
Function: binding; catalytic activity; transferase activity; transferase activity, transferring phosphorus-containing groups; kinase activity; phosphotransferase activity, alcohol group as acceptor; protein binding; lipid binding; phospholipid binding; phosphoinositide binding; inositol or phosphatidylinositol kinase activity; lipid kinase activity; phosphoinositide 3-kinase activity; 1-phosphatidylinositol-3-kinase activity
Process: metabolic process; cellular process; biological regulation; regulation of biological process; regulation of cellular process; signal transduction; organophosphate metabolic process; phospholipid metabolic process; cell communication; intracellular signal transduction; second-messenger-mediated signaling; phosphoinositide-mediated signaling; glycerophospholipid metabolic process; phosphoinositide metabolic process; phosphoinositide phosphorylation

## References
PMID 15489334